BioModels BIOMD0000001103: Palaniappan2021 - Cell free modelling of second generation Toehold switches

Organism: Aequorea victoria
Publication: doi:10.1016/j.synbio.2022.03.008
Annotated as: NCIT:C15201, NCIT:C16608

Cervical cancer is a global public health subject as it affects women in the reproductive ages, and accounts for the second largest burden among cancer patients worldwide with an unforgiving 50% mortality rate. Poor awareness and access to effective diagnosis have led to this enormous disease burden, calling for point-of-care, minimally invasive diagnosis methods. Here, an end-to-end quantitative approach for a new kind of diagnosis has been developed, comprising identification of optimal biomarkers, design of the sensor, and simulation of the diagnostic circuit. Using miRNA expression data in the public domain, we identified circulating miRNA biomarkers specific to cervical cancer using multi-tier screening. Synthetic riboregulators called toehold switches specific for the biomarker panel were then designed. To predict the dynamic range of toehold switches for use in genetic circuits as biosensors, we developed a generic grammar of these switches, and built a multivariate linear regression model using thermodynamic features derived from RNA secondary structure and interaction. The model yielded predictions of toehold efficacy with an adjusted R2 = 0.59. Reaction kinetics modelling was performed to predict the sensitivity of the second-generation toehold switches to the miRNA biomarkers. Simulations showed a linear response between 10nM and 100nM before saturation. Our study demonstrates an end-to-end workflow for the efficient design of genetic circuits geared towards the effective detection of unique genomic signatures that would be increasingly important in today’s world. The approach has the potential to direct experimental efforts and minimise costs. All resources are provided open-source (https://github.com/igem2019) under GNU GPLv3 licence.

Compartments: Cell_Free_System (size 1) NCIT:C15201, NCIT:C16608

Species
- miR: initial 1.2e-07; NCIT:C25966
- antimiR: initial 1.2e-07; NCIT:C25966
- Toehold_DNA: initial 2.35e-07; NCIT:C48806
- Toehold_RNA_CTS: initial 0; NCIT:C48806
- miR_antimiR: initial 0; NCIT:C25966
- GFP: initial 0; UniProt P42212 GFP
- Toehold_RNA_OTS: initial 0; NCIT:C48806
- Mat_GFP: initial 0; UniProt P42212 GFP

Reactions
1. miR_antimiR binding: miR + antimiR => miR_antimiR
   rate = Cell_Free_System * k1 * miR * antimiR
   with k1 = 100000
   GO:0003723
2. miR_decay: miR => (nothing)
   rate = Cell_Free_System * RNA_decay * miR
   NCIT:C19144
3. antimiR_decay: antimiR => (nothing)
   rate = Cell_Free_System * RNA_decay * antimiR
   NCIT:C19144
4. Toehold_RNA _Transcription: (nothing) => Toehold_RNA_CTS
   modifier: Toehold_DNA
   rate = Cell_Free_System * Toehold_RNA_Transciption_1(CTS_Transcription, Toehold_DNA)
   NCIT:C17208
5. Opening_Toehold_Switch: miR_antimiR + Toehold_RNA_CTS => Toehold_RNA_OTS
   rate = Cell_Free_System * Binding_CTS_miR_AntimIR * miR_antimiR * Toehold_RNA_CTS
   GO:0010501
6. Toehold_RNA_CTS_decay: Toehold_RNA_CTS => (nothing)
   rate = Cell_Free_System * k1 * Toehold_RNA_CTS
   with k1 = 0.0003
   NCIT:C19144
7. Toehold_RNA_OTS_decay: Toehold_RNA_OTS => (nothing)
   rate = Cell_Free_System * k1 * Toehold_RNA_OTS
   with k1 = 0.0003
   NCIT:C19144
8. GFP Translation: (nothing) => GFP
   modifier: Toehold_RNA_OTS (raises the rate)
   rate = Cell_Free_System * Toehold_RNA_Transciption_2(Toehold_RNA_OTS, k_transcription)
   with k_transcription = 0.017
   GO:0006412
9. GFP_Maturation: GFP => Mat_GFP
   rate = Cell_Free_System * k1 * GFP
   with k1 = 0.0033
   GO:0051604
10. GFP_Decay: Mat_GFP => (nothing)
   rate = Cell_Free_System * k1 * Mat_GFP
   with k1 = 5e-08
   NCIT:C18104

Rules and equations
- Fluorescence_intensity = 79.429 * Mat_GFP / 10^(-7)
- Binding_CTS_miR_AntimIR = {0 if time <= 7680; otherwise 100000}
- CTS_Transcription = {0 if time <= 7200; otherwise 0.0011}
- RNA_decay = {0.0003 if time <= 7200; otherwise 0}

Functions
- Toehold_RNA_Transciption_1(CTS_Transcription, Toehold_DNA) = CTS_Transcription * Toehold_DNA
- Toehold_RNA_Transciption_2(Toehold_RNA_OTS, k_transcription) = k_transcription * Toehold_RNA_OTS